Organism: Pseudomonas aeruginosa LESB58
EC: 2.7.7.77

Function:
Transfers a GMP moiety from GTP to Mo-molybdopterin (Mo-MPT) cofactor (Moco or molybdenum cofactor) to form Mo-molybdopterin guanine dinucleotide (Mo-MGD) cofactor.

Enzyme or complex: molybdenum cofactor guanylyltransferase (Molybdenum cofactor guanylyltransferase, mobA, UniProt B7UXN9)